Pathway figure: Muscle stem cell adaptations to cellular and environmental stress
Paper: Muscle stem cell adaptations to cellular and environmental stress. Maria Vittoria Gugliuzza, et al. Skelet Muscle. 2022;12:5. PMC8840228, F2
Text mining of the figure suggests these Homo sapiens genes: ATF4, ELF2, F2

Caption: The integrated stress response. In response to various sources of cellular and environmental stress, a family of four eIF2α kinases phosphorylate (black P) eIF2α (light grey). GCN2 (yellow) responds to amino acid deficiency, HRI (blue) responds to heme deficiency in erythroid cells, and PKR (green) responds to the presence of double-stranded RNA coincident with viral infection and PERK (red) responds to endoplasmic reticulum stress. Additional stresses that phosphorylate eIF2α, for which the corresponding kinase is unknown, are indicated (grey). Phosphorylated eIF2α leads to a global repression of translation. Accumulation of a pool of mRNAs, stalled at the initiation step of translation, seed the assembly of stress granules (maroon arrow). In contrast P-eIF2α reprograms translation to favour a subset of mRNAs, such as those for activating transcription factor Atf4 (orange), that contain uORFs in their 5’UTR. P-eIF2α-dependent translation of Atf4 and subsequent nuclear localisation of ATF4 protein initiate the integrated stress response (dark green arrow), a pro-survival pathway
